Repeat composition, phylogenomic inferences, and biosynthesis pathway for very long-chain fatty acids synthesis in M
Genome sequence of Malania oleifera, a tree with great value for nervonic acid production. Chao-Qun Xu, et al. Gigascience. 2019 Feb;8(2):giy164. PMC6377399, Figure 2:

Repeat composition, phylogenomic inferences, and biosynthesis pathway for very long-chain fatty acids synthesis in M. oleifera. (a) Genome proportions of genic and various repeat sequences. (b) Phylogenetic tree, divergence time, and profiles of gene families that underwent expansion or contraction. Bootstrapping supports (SH-aLRT/UFBoot) are presented along with the 95% confidence intervals for each dating point in brackets. (c) Annotated genes involved in the biosynthesis pathway of very long-chain fatty acids (a fatty acid with minimum 22 carbon moieties) in M. oleifera.
